Organism: Homo sapiens
Category: Metabolite Pathway / Metabolic

## Summary
Phosphatidylethanolamines (PE) are a class of phospholipids that incorporate a phosphoric acid headgroup into a diacylglycerol backbone. They are the second most abundant phospholipid in eukaryotic cell membranes, and contrary to phosphatidylcholine, it is concentrated with phosphatidylserine in the cell membrane's inner leaflet. In Homo sapiens, there exist two phosphatidylethanolamine biosynthesis pathways. In the visualization, all enzymes that are dark green in colour are membrane-localized. The first pathway synthesizes phosphatidylethanolamine from ethanolamine via the Kennedy pathway. First, the cytosol-localized enzyme choline/ethanolamine kinase catalyzes the conversion of choline into phosphocholine. Second, choline-phosphate cytidylyltransferase, localized to the endoplasmic reticulum membrane, catalyzes the conversion of phosphocholine to CDP-choline. Last, choline/ethanolaminephosphotransferase catalyzes phosphatidylcholine biosynthesis from CDP-choline. It requires either magnesium or manganese ions as cofactors. Phosphatidylethanolamine is also synthesized from phosphatidylserine at the mitochondrial inner membrane by phosphatidylserine decarboxylase. Phosphatidylserine, itself, is synthesized using a base-exchange reaction with phosphatidylcholine. This reaction is catalyzed by phosphatidylserine synthase which is located in the endoplasmic reticulum membrane.

## Reactions
1. Ethanolamine + Adenosine triphosphate => Adenosine diphosphate + Hydrogen Ion + O-Phosphoethanolamine; enzyme: Choline kinase alpha (CHKA); EC 2.7.1.82
2. Cytidine triphosphate + O-Phosphoethanolamine => CDP-Ethanolamine + Pyrophosphate; enzyme: Ethanolamine-phosphate cytidylyltransferase (PCYT2); EC 2.7.7.14
3. CDP-Ethanolamine + DG(11D3/11D3/0:0) => Cytidine monophosphate + PE(11D3/11D3); enzyme: Choline/ethanolaminephosphotransferase 1 (CEPT1)
4. PC(11D3/11D3) + L-Serine => PS(11D3/11D3) + Choline; enzyme: Phosphatidylserine synthase 1 (PTDSS1); EC 2.7.8.-
5. PS(11D3/11D3) => Carbon dioxide + PE(11D3/11D3); enzyme: Phosphatidylserine decarboxylase proenzyme (PISD)

## Linked pathways
Phosphatidylcholine Biosynthesis via PC(11D3/11D3)

## Proteins
Phosphatidylserine synthase 1 (PTDSS1, P48651); Phosphatidylserine decarboxylase proenzyme (PISD, Q9UG56); Ethanolamine-phosphate cytidylyltransferase (PCYT2, Q99447); Choline/ethanolaminephosphotransferase 1 (CEPT1, Q9Y6K0); Choline kinase alpha (CHKA, P35790)

## Metabolites
Adenosine diphosphate; Adenosine triphosphate; CDP-Ethanolamine; Carbon dioxide; Choline; Cytidine monophosphate; Cytidine triphosphate; DG(11D3/11D3/0:0); Ethanolamine; Hydrogen Ion; L-Serine; O-Phosphoethanolamine; PC(11D3/11D3); PE(11D3/11D3); PS(11D3/11D3); Pyrophosphate

## References
PMID 22791820, PMID 10893425, PMID 19915674, PMID 1618328, PMID 16554811, PMID 15489334, PMID 9083101, PMID 14702039

Pathway: Phosphatidylethanolamine Biosynthesis PE(11D3/11D3) (SMP0030322, PW031204)